Regulon: PaaR regulon
Species: Kocuria rhizophila DC2201
Database: RegPrecise 3
Biological process: Phenylacetic acid degradation
Effector: Phenylacetyl-CoA
Regulator family: TetR
Regulator locus tag: KRH_02180
Regulog: PaaR - Micrococcineae
Regulator type: Transcription factor
Regulation mode: repressor
Size: 11 genes in 5 operons
Method: comparative genomics reconstruction; positions are relative to the first gene's start codon

Regulated operons:
Operon paaY
  Sites: GTTAGCCGAACGATCGGTCAGT at -268 (score 5.3); GCCGAACGATCGGTCAGTATTG at -264 (score 4.2)
  paaY (KRH_02210): putative thioesterase family domain protein
Operon paaA-paaB-paaC-paaD-paaE
  Sites: ATTTTCAGAACGATCGGTCAGT at -210 (score 5); TCTGAACGAGCGGTCAGTTATT at -67 (score 4.8)
  paaA (KRH_02150): Phenylacetate-CoA oxygenase, PaaA subunit
  paaB (KRH_02140): Phenylacetate-CoA oxygenase, PaaB subunit
  paaC (KRH_02130): Phenylacetate-CoA oxygenase, PaaC subunit
  paaD (KRH_02120): Phenylacetate-CoA oxygenase, PaaD subunit
  paaE (KRH_02110): Probable phenylacetic acid degradation NADH oxidoreductase paaE (EC 1.-.-.-)
Operon paaI-paaK-paaR
  Sites: AATAACTGACCGCTCGTTCAGA at -181 (score 4.8); ACTGACCGATCGTTCTGAAAAT at -38 (score 5)
  paaI (KRH_02160): Phenylacetic acid degradation protein PaaI, thioesterase
  paaK (KRH_02170): Phenylacetate-coenzyme A ligase (EC 6.2.1.30)
  paaR (KRH_02180): transcriptional regulator, TetR family
Operon paaT
  Site: CAAGACCAATCGGTCGGTAAAT at -81 (score 4.6)
  paaT (KRH_02310): Predicted phylacetic acid transporter PaaT
Operon paaZ
  Site: ACTGACCGATCGTTCGGCTAAC at -48 (score 5.3)
  paaZ (KRH_02200): Aldehyde dehydrogenase (EC 1.2.1.3), PaaZ
